Neurog1 (neurogenin 1)
Mus musculus, PhosphoSitePlus regulatory sites

Protein type: Cell development/differentiation; DNA-binding; Transcription factor
UniProt: P70660

Modified sites with a known effect (1):
- T130 phosphorylation: FPDDTKLtKIETLRF | domain HLH | function: protein stabilization; molecular association, regulation | protein binding: E2A (effect not reported) | note: frog (Xenopus) E2A | PMID 17623011
